Organism: Homo sapiens
Source: DIANA-TarBase

Experimentally supported targets (147):
BAG2, ARL4C, TRUB1, ANKHD1-EIF4EBP3, NUFIP2, ANO6, MBNL3, FOXN3, WDR74, KIAA1191, RAB12, MBD6, RAD21, SDAD1, STAT1, IRF2, ZBTB8A, LCOR, TCF7L2, PRKD3, PANK3, MDM2, AAR2, TNPO1, PRPF38B,
SMNDC1, TSC22D2, AEN, PIGS, LTN1, RNF214, BHLHE40, HIF1A, HECTD1, SLC7A11, WDR20, MINDY2, SAFB, NUP153, PHAX, PDK3, TM2D1, NEMF, STEAP2, COL4A4, DDX5, RORA, PRNP, CACUL1, PRPF40A,
MIER1, HUWE1, NKTR, TTBK2, ADO, ARFGEF2, CLTC, NBN, TSPAN13, KIF5C, SMC1A, CCDC126, SYNJ2BP, ZFP36L2, ANKRD40, HSPA13, SLC25A3, KLHL5, ZNF860, MYO5A, PALM2AKAP2, DR1, UTP23, HDAC2, KIF21A,
MYADM, PRKCA, ITSN2, EOGT, SREK1, ZFP36L1, NCOR2, PTEN, KCTD3, NR3C1, C1orf56, PBX3, PDCL, PPTC7, NSD1, CMKLR1, RALGDS, DYRK1A, CCNG1, ZC3H12C, SOCS3, GAB1, MICB, SKIL, FSD1L,
PLOD2, ADAM22, ITGAV, IKBIP, IFIT5, SEC24D, SH3PXD2A, SIAH1, CELF1, BAG4, JUN, ZNF518A, LRIG3, DUSP1, ZMYND8, RIOK2, MATR3, ZNF623, RAB5B, CCND2, SPATA13, TMEM68, ARHGAP21, EIF2A, CCDC127,
MSI2, IL13RA1, ARID5B, TMEM64, UBLCP1, ACAD8, WDR33, EMC2, SNRNP48, PLAGL2, SP1, PSAT1, KLHL15, TM9SF1, EEF2, ZBTB44, MALT1, VEGFA, SLC9D1, AFF4, TRIM59, CPEB3

microRNA: hsa-miR-1277-5p
